Peptide Oxidation leads to Cholestasis, Pathology
Key event relationship 932, AOP-Wiki
Upstream event: Peptide Oxidation
Downstream event: Cholestasis, Pathology

Part of:
- Cholestatic Liver Injury induced by Inhibition of the Bile Salt Export Pump (ABCB11) (AOP 27)